MNXR171928: reaction in the MetaNetX namespace

Reaction: AH2 + ATP + ilicicolinate B = diphosphate + A + AMP + ilicicolin B
Not balanced or not checked.

The same reaction in each source database:
- Rhea 63080: ilicicolinate B + AH2 + ATP = ilicicolin B + A + AMP + diphosphate
